Organism: Escherichia coli
Category: Protein

Reactions and transport
1. lexA SNA-binding transcriptional repressor (lexA) => lexA SNA-binding transcriptional repressor (lexA) (the change is not specified)

Proteins
LexA repressor (lexA, P0A7C2)

Summary
The ribosomal protein operon is a polycistronic operon consisting of the genes: rpsU, dnaG, and rpoD. This operon is repressed by the LexA binding to the 4.5 bp site, or by an alarmone-based regulation, DksA-ppGpp, which inhibit transcription initiation.

Pathway: Operon: Ribosomal Protein Inactivation (SMP0002221, PW002289)